Ortholog: MFS transporter, putative metabolite:H+ symporter
KEGG ortholog K08369
Symbol: ydjE

## Functional classification
  KEGG Orthology (KO) > Brite Hierarchies > Protein families: signaling and cellular processes > Transporters
  Transporters > Major facilitator superfamily (MFS) > Unknown transporters > Others

## Genes in model organisms
  Escherichia coli K-12 MG1655: ydjE, ydjK
  Bacillus subtilis subsp. subtilis 168: yyaJ
  Pseudomonas aeruginosa PAO1: PA3467

## Cross-references
  COG: COG0477
  TC: 2.A.1
